Compound: Bucharidine
KEGG compound C10652

Properties:
* Formula: C19H25NO4
* Exact mass: 331.1784
* Mol weight: 331.4061

Classification:
* Phytochemical compounds > Alkaloids > Alkaloids derived from tryptophan and anthranilic acid > Quinoline alkaloids

Cross-references:
* CAS: 25865-94-5
* PubChem: 12835
* ChEBI: 3204
* KNApSAcK: C00002143
* 3DMET: B05460
* NIKKAJI: J2.771.057C
